Organism: Aspergillus fumigatus Af293
Core enzymes: NRPS

Genes, in cluster order
- sidI (AFUA_1G17190; XP_753087.1): CoA ligase SidI. EC 6.2.1.-
- sidC (AFUA_1G17200; XP_753088.1): nonribosomal peptide synthetase SidC. EC 6.3.2.-

References: PMID 17845073, PMID 22106303, doi:10.1371/journal.ppat.0030128

The cluster makes triacetylfusarinine C/hydroxyferricrocin (FunBGCs FBGC00373).